Reaction: NAD+ + cis-3-(3-Carboxyethenyl)-3,5-cyclohexadiene-1,2-diol <-> NADH + H+ + trans-2,3-Dihydroxycinnamate (SABIO-RK)
Pathways: Degradation of aromatic compounds; Metabolic pathways; Microbial metabolism in diverse environments; Phenylalanine metabolism
KEGG Reaction: R06785